Organism: Homo sapiens

Regulation collected from pathway and interaction resources:
- AR (Androgen receptor) regulates transcription of [this gene product] [HTRIdb; PMID 20610535]
- Binding partners, no direction known: UTP4 [HINT, IntAct; PMID 24219289, 33961781, 34516797, 35271311]

Intercellular roles and location: intracellular

Target: WDR43
Identifier: Q15061
Protein name: WD repeat-containing protein 43